Operon: fadBA
Species: Escherichia coli K-12 MG1655
Database: RegulonDB 14.5
Location: 4027609-4030971, reverse strand
Promoter sequences: the transcription start is the capital letter

Genes in order:
1. fadB (b3846): multifunctional fatty acid oxidation complex subunit alpha
2. fadA (b3845): 3-ketoacyl-CoA thiolase

Transcription units:
- fadB, fadA, from promoter fadBp (sigma70), start -42 from fadB, sequence atcggcatttctttaatcttttgtttgcatatttttaacacaaaatacacacttcgactcAtctggtacgaccagatcacc; activated by Fis; repressed by Rob, ArcA-phosphorylated, FadR. Weak evidence, PMID 1712230, 1938932.
